MNXR198078: reaction in the MetaNetX namespace

Reaction: ADP-beta-D-ribose (MNXM1104545) = cyclic ADP-ribose (MNXM1372146) + H(+) (MNXM1) + H2O (WATER)
Mass and charge balanced.
Compounds:
- ADP-beta-D-ribose (MNXM1104545; chebi:191409), C15H23N5O14P2, charge 0, SMILES NC1=C2N=CN([C@@H]3O[C@H](COP(=O)(O)OP(=O)(O)OC[C@H]4O[C@@H](O)[C@H](O)[C@@H]4O)[C@@H](O)[C@H]3O)C2=NC=N1
- cyclic ADP-ribose (MNXM1372146; metacycM:CPD-14880), C15H20N5O13P2, charge -1, SMILES NC1=C2N=CN3C2=NC=[N+]1[C@@H]1O[C@H](COP(=O)([O-])OP(=O)([O-])OC[C@H]2O[C@@H]3[C@H](O)[C@@H]2O)[C@@H](O)[C@H]1O
- H(+) (MNXM1; mnx:PROTON), H, charge 1, SMILES [H+]
- H2O (WATER; mnx:WATER), H2O, charge 0, SMILES [H]O[H]

The same reaction in each source database:
- MetaCyc RXN-13873: cyclic ADP-ribose + H2O = ADP-D-ribose + H+
